RNASE2 (Homo sapiens): relations recorded in Comparative Toxicogenomics Database
Pathway Commons computed the links between genes from records about chemicals. Many just mean that two genes share a chemical or a treatment in the cited papers.

RNASE2 is affected by Arsenic Trioxide [PMID 15894607]; CGP 52608 [PMID 28238834]; Lactic Acid [PMID 30851411]; Salmeterol xinafoate [PMID 12166584]; aflatoxin B1 [PMID 27153756]; all-trans-retinoic acid [PMID 15894607, 33167477]; beclomethasone [PMID 12166584]; benzo[a]pyrene [PMID 27901495]; crocidolite asbestos [PMID 24160326]; cyclophosphamide [PMID 17403535]; cyclosporin A [PMID 27989131]; cytarabine [PMID 19194470]; fonofos [PMID 22847954]; ozone [PMID 35430440]; paracetamol [PMID 22230336, 26690555]; parathion [PMID 22847954]; terbufos [PMID 22847954]; urethane [PMID 28818685]; valproic acid [PMID 29154799].
RNASE2 is in a complex with RORA.